Chorismate biosynthesis in Burkholderia pseudomallei (Pseudomonas pseudomallei)

Class: Metabolic intermediate biosynthesis

Sub-pathway: chorismate from D-erythrose 4-phosphate and phosphoenolpyruvate
Step 6 of 7: 3-phosphoshikimate 1-carboxyvinyltransferase, gene aroA, UniProt P39915, EC 2.5.1.19
  3-phosphoshikimate + phosphoenolpyruvate => 5-O-(1-carboxyvinyl)-3-phosphoshikimate + phosphate [RHEA:21256]
  Location: Cytoplasm
  Function: Catalyzes the transfer of the enolpyruvyl moiety of phosphoenolpyruvate (PEP) to the 5-hydroxyl of shikimate-3-phosphate (S3P) to produce enolpyruvyl shikimate-3-phosphate and inorganic phosphate.
  Evidence for the pathway: by sequence model
